Reaction: homoisoalliin (MNXM18532) = 2-aminoprop-2-enoate (MNXM734499) + (E)-but-1-en-1-SO-peroxol (MNXM741631)
Mass and charge balanced.
Compounds:
- homoisoalliin (MNXM18532; metacycM:CPD-13604), C7H13NO3S, charge 0, SMILES CC/C=C/S(=O)C[C@H]([NH3+])C(=O)[O-]
- 2-aminoprop-2-enoate (MNXM734499; chebi:76565), C3H5NO2, charge 0, SMILES C=C([NH3+])C(=O)[O-]
- (E)-but-1-en-1-SO-peroxol (MNXM741631; chebi:183058), C4H8OS, charge 0, SMILES CC/C=C/SO

The same reaction in each source database:
- MetaCyc: homoisoalliin => (E)-but-1-en-1-SO-peroxol + 2-aminoprop-2-enoate
- ModelSEED: (E)-S-(1-butenyl) cysteine S-oxide = Dehydroalanine + 1-butenesulfenate

Names: alliin lyase
EC numbers: 4.4.1.4 (alliin lyase)
Source identifiers: MetaCyc RXN-12632, ModelSEED rxn45456
MetaNetX MNXR117668
